Insulin resistance and exaggerated insulin sensitivity triggered by single-gene mutations in the insulin signaling pathway
Insulin resistance and exaggerated insulin sensitivity triggered by single-gene mutations in the insulin signaling pathway. Ryo Kushi, et al. Diabetol Int. 2021 Jan;12(1):62-67. PMC7790916, F1

The insulin signaling pathway

Possible Homo sapiens genes, matched automatically to the figure's text: PTPN11, PDE3B, PDK1, PTEN, TBC1D4, GSK3B
